Gene cluster studied by experiment.
Organism: Streptococcus pneumoniae
Genome: NC_003098.1, 1895736-1905654
Loci: MalRADCXMP
Evidence: gene deletion mutant and growth assay
PMID: 8244973

Genes in order:

spr1916 (malP), 1-2259 (-): CAZyme, GT35
spr1917 (malM), 2285-3802 (-): CAZyme, GH77
spr1918 (malX), 4352-5623 (+): transporter, TC 3.A.1.1.26
spr1919 (malC), 5719-7026 (+): transporter, TC 3.A.1.1.26
spr1920 (malD), 7007-7870 (+): transporter, TC 3.A.1.1.26
spr1921 (malA), 8123-8923 (+): MalA protein
spr1922 (malR), 8933-9919 (+): transcription factor, LacI,DBD-SUPERFAMILY + 0036955

Name of this entry: starch degradation locus of Streptococcus pneumoniae (PUL0519).